# Zolpidem (INN)
KEGG drug D08690
Also called: Sanval (TN)

## Properties
* Formula: C19H21N3O
* Exact mass: 307.1685
* Mol weight: 307.39

## Efficacy
* Sedative-hypnotic

## Pathways of the targets
* Neuroactive ligand-receptor interaction (hsa04080)
* GABAergic synapse (hsa04727)

## Metabolism
* Enzyme: CYP3A4; CYP2C9, CYP1A2

## Class
* Neuropsychiatric agent
* DG01836  Non-benzodiazepine sedative-hypnotics
* DG03202  Hypnotic
* DG01567  GABA-A receptor agonist
* Metabolizing enzyme substrate
* DG01892  CYP1A2 substrate
* DG01642  CYP2C9 substrate
* DG01633  CYP3A/CYP3A4 substrate
* DG02913  CYP3A4 substrate

## Classification
* Anatomical Therapeutic Chemical (ATC) classification > N NERVOUS SYSTEM > N05 PSYCHOLEPTICS > N05C HYPNOTICS AND SEDATIVES > N05CF Benzodiazepine related drugs > N05CF02 Zolpidem
* Drug groups > Neuropsychiatric agent > DG01836  Non-benzodiazepine sedative-hypnotics > DG00922  Zolpidem
* Drug groups > Neuropsychiatric agent > DG03202  Hypnotic > DG00922  Zolpidem
* Drug groups > Neuropsychiatric agent > DG01567  GABA-A receptor agonist > DG00922  Zolpidem
* Drug groups > Metabolizing enzyme substrate > DG01892  CYP1A2 substrate > DG00922  Zolpidem
* Drug groups > Metabolizing enzyme substrate > DG01642  CYP2C9 substrate > DG00922  Zolpidem
* Drug groups > Metabolizing enzyme substrate > DG01633  CYP3A/CYP3A4 substrate > DG02913  CYP3A4 substrate > DG00922  Zolpidem
* Target-based classification of drugs > Ion channels > Ligand-gated ion channels > GABA (ionotropic) > GABR
* Drug metabolizing enzymes and transporters [br08309.html] > Drug metabolizing enzymes
* Narcotics and psychotropics in Japan [br08308.html] > Psychotropics by Cabinet order Article 3 (78 substances)

## Comment
* Imidazopyridines
* Same as: C07219
* ATC code: N05CF02
* Chemical structure group: DG00922
* Product (DG00922): D00706<JP/US>

## Cross-references
* CAS: 82626-48-0
* PubChem: 96025373
* ChEBI: 10125
* PDB-CCD: R5R[PDBj]
* LigandBox: D08690
* NIKKAJI: J33.161I
